cephalosporin C biosynthesis

Source: MetaCyc pathway diagram

Identifier: PWY-5632

Processes:
1. deacetylcephalosporin-C + acetyl-CoA => coenzyme A + cephalosporin-C
   catalysed by: deacetylcephalosporin C acetyltransferase
